3-(4-chloro-3-nitrolphenyl)-1,2,3-oxadiazolium-5-olate
Rattus norvegicus, Comparative Toxicogenomics Database, MeSH C524256

Effects on cell and tissue processes:
- 3-(4-chloro-3-nitrolphenyl)-1,2,3-oxadiazolium-5-olate results in increased apoptotic process, in Hepatocytes, Cells, Cultured (PMID 24836382)
- 3-(4-chloro-3-nitrolphenyl)-1,2,3-oxadiazolium-5-olate results in decreased cell population proliferation, in Hepatocytes, Cells, Cultured (PMID 24836382)
